Reactions and enzymes of one metabolic pathway
1. inosine + H2O = D-ribose + hypoxanthine
   enzyme: purine nucleosidase (EC 3.2.2.1) [Arabidopsis thaliana NSH3]; inosine nucleosidase (EC 3.2.2.2) [Arabidopsis thaliana NSH3, URH1, URH2]; adenosine nucleosidase (EC 3.2.2.7) [Arabidopsis thaliana NSH3, URH1]; ribosylpyrimidine nucleosidase (EC 3.2.2.8) [Escherichia coli K-12 rihB]
   note: natural substrates
   ids: KEGG R01770; MetaCyc INOSINE-NUCLEOSIDASE-RXN; BRENDA BR16042
2. hypoxanthine + NAD+ + H2O = xanthine + NADH + H+
   enzyme: xanthine dehydrogenase (EC 1.17.1.4) [Homo sapiens XDH; Mus musculus Xdh; Escherichia coli K-12 xdhA, xdhB; Arabidopsis thaliana XDH1, XDH2; Bacillus subtilis subsp. subtilis str. 168 pucA, pucC, pucD, pucE]; xanthine oxidase (EC 1.17.3.2) [Homo sapiens XDH; Mus musculus Xdh]
   note: natural substrates
   ids: KEGG R01768; MetaCyc RXN-7682; SABIO-RK 323; BRENDA BS359314
3. xanthine + NAD+ + H2O = urate + NADH + H+
   enzyme: xanthine dehydrogenase (EC 1.17.1.4) [Homo sapiens XDH; Mus musculus Xdh; Escherichia coli K-12 xdhA, xdhB; Arabidopsis thaliana XDH1, XDH2; Bacillus subtilis subsp. subtilis str. 168 pucA, pucC, pucD, pucE]; xanthine oxidase (EC 1.17.3.2) [Homo sapiens XDH; Mus musculus Xdh]
   note: natural substrates
   ids: KEGG R02103; MetaCyc RXN0-901; SABIO-RK 196; BRENDA BR48027
4. AMP + H2O = IMP + NH3
   enzyme: adenosine-phosphate deaminase (EC 3.5.4.17); adenosine deaminase (EC 3.5.4.4) [Homo sapiens ADA2, ADA, LACC1; Mus musculus Ada, Lacc1; Escherichia coli K-12 add, pgeF]; AMP deaminase (EC 3.5.4.6) [Homo sapiens AMPD1, AMPD2, AMPD3; Mus musculus Ampd1, Ampd2, Ampd3; Saccharomyces cerevisiae S288C AMD1; Arabidopsis thaliana AMPD]; ADP deaminase (EC 3.5.4.7)
   note: natural substrates
   ids: KEGG R00181; MetaCyc AMP-DEAMINASE-RXN; SABIO-RK 135; BRENDA BR22743
5. IMP + NAD+ + H2O = XMP + NADH + H+
   enzyme: IMP dehydrogenase (EC 1.1.1.205) [Homo sapiens IMPDH1, IMPDH2; Mus musculus Impdh1, Impdh2; Saccharomyces cerevisiae S288C IMD1, IMD2, IMD3, IMD4; Escherichia coli K-12 guaB; Arabidopsis thaliana IMPDH, At1g16350; Bacillus subtilis subsp. subtilis str. 168 guaB]
   note: natural substrates
   ids: KEGG R01130; MetaCyc IMP-DEHYDROG-RXN; SABIO-RK 128; BRENDA BR33666
6. IMP + H2O = inosine + phosphate
   enzyme:  (EC 3.1.3); alkaline phosphatase (EC 3.1.3.1) [Homo sapiens ALPP, ALPI, ALPG, ALPL; Mus musculus Iap, Alpg, Alpl; Saccharomyces cerevisiae S288C PHO8; Escherichia coli K-12 phoA; Bacillus subtilis subsp. subtilis str. 168 phoB, phoA, phoD]; acid phosphatase (EC 3.1.3.2) [Homo sapiens ACP7, ACP5, ACP1, ACP2, ACP3; Mus musculus Acp7, Acp5, Acp1, Acp2, Acp3; Saccharomyces cerevisiae S288C PHO3, PHO5, PHO11, PHO12, DIA3, LTP1; Escherichia coli K-12 aphA; Arabidopsis thaliana PAP10, PAP11, PAP12, PAP13, PAP15, PAP17, PAP18, PAP19, PAP20, PAP21, PAP22, PAP23]; 5'-nucleotidase (EC 3.1.3.5) [Homo sapiens NT5C1A, NT5C1B, NT5C3A, NT5C3B, NT5C2, NT5E, ACP3; Mus musculus Nt5c1a, Nt5c1b, Nt5c3a, Nt5c3b, Nt5c2, Nt5e, Acp3; Saccharomyces cerevisiae S288C SMN1; Escherichia coli K-12 nagD, surE, ushA, yjjG, yrfG; Bacillus subtilis subsp. subtilis str. 168 yfkN, suhB, yutF]; IMP-specific 5'-nucleotidase (EC 3.1.3.99) [Homo sapiens NT5C1A, NT5C2, NT5E; Mus musculus Nt5c1a, Nt5c2, Nt5e; Saccharomyces cerevisiae S288C ISN1]
   note: natural substrates
   ids: KEGG R01126; MetaCyc RXN-7607; SABIO-RK 124; BRENDA BR51619
7. xanthosine + H2O = D-ribose + xanthine
   enzyme: purine nucleosidase (EC 3.2.2.1) [Arabidopsis thaliana NSH3]; inosine nucleosidase (EC 3.2.2.2) [Arabidopsis thaliana NSH3, URH1, URH2]; uridine nucleosidase (EC 3.2.2.3) [Saccharomyces cerevisiae S288C URH1; Arabidopsis thaliana URH1, URH2]; ribosylpyrimidine nucleosidase (EC 3.2.2.8) [Escherichia coli K-12 rihB]
   note: natural substrates
   ids: KEGG R02143; MetaCyc RXN0-363; BRENDA BS214506
8. XMP + H2O = xanthosine + phosphate
   enzyme: 5'-nucleotidase (EC 3.1.3.5) [Homo sapiens NT5C1A, NT5C1B, NT5C3A, NT5C3B, NT5C2, NT5E, ACP3; Mus musculus Nt5c1a, Nt5c1b, Nt5c3a, Nt5c3b, Nt5c2, Nt5e, Acp3; Saccharomyces cerevisiae S288C SMN1; Escherichia coli K-12 nagD, surE, ushA, yjjG, yrfG; Bacillus subtilis subsp. subtilis str. 168 yfkN, suhB, yutF]
   note: natural substrates
   ids: KEGG R02719; MetaCyc XMPXAN-RXN; SABIO-RK 129; BRENDA BS383410
Gene names in square brackets are Swiss-Prot proteins with that EC number.

Pathway: adenosine nucleotides degradation I (MetaCyc pathway; reactions matched in BKMS-react)